Regulated entity: LEF1
Type: protein
Organism: Homo sapiens
Identifier: Q9UJU2
Protein name: Lymphoid enhancer-binding factor 1

Curated causal relations that act on it:
- SMAD2 (SMAD family member 2) up-regulates the activity of LEF1 (indirect).
  Evidence (PMID 10890911; Homo sapiens, Hep-G2 cell): Coexpression of smad2 and smad4, smad3 alone, or smad3 and smad4 resulted in strong enhancement of lef1-dependent transcriptional activity
- SMAD3 (SMAD family member 3) up-regulates the activity of LEF1 (indirect).
  Evidence (PMID 10890911; Homo sapiens, Hep-G2 cell): Coexpression of smad2 and smad4, smad3 alone, or smad3 and smad4 resulted in strong enhancement of lef1-dependent transcriptional activity
- SMAD4 (SMAD family member 4) up-regulates the activity of LEF1 (indirect).
  Evidence (PMID 10890911; Homo sapiens, Hep-G2 cell): Coexpression of smad2 and smad4, smad3 alone, or smad3 and smad4 resulted in strong enhancement of lef1-dependent transcriptional activity
- CTNNB1 (Catenin beta-1) up-regulates the activity of LEF1 by binding.
  Evidence (PMID 21078818; Homo sapiens): Phosphorylated lrp5/6 leads to inhibition of the so-called beta-catenin destruction complex (which includes axin, gsk3, dvl, ck1, and the tumor suppressor adenomatous polyposis coli), resulting in the stabilization and translocation of beta-catenin in the nucleus, where it activates target genes through binding to tcf/lef transcription factors.
  Evidence (PMID 15735151; Homo sapiens, T-lymphocyte): Activated dvl binds and inhibits the phosphorylation of beta catenin by gsk3beta/alfa, blocking beta catenin degradation), so that beta catenin accumulates and translocates to the nucleus, where it interacts with the t cell specific factor (tcf)/lymphoid enhancer binding factor 1 (lef-1) transcription factor and induces the transcription of target genes such as c-jun, c-myc, and cyclin d1
  Evidence (PMID 23151663; Homo sapiens): Upon wnt activation, cytoplasmic beta-catenin is stabilized and enters the nucleus, where it associates with transcription factors, notably tcf (t cell factor) and lef (lymphoid enhancer-binding factor), to regulate the transcription of target genes. Thus beta-catenin regulates gene expression by direct interaction with transcription factors such as lef-1, providing a molecular mechanism for the transmission of signals, from cell-adhesion components or wnt protein to the nucleus.
- PAX3 (Paired box protein Pax-3) up-regulates the activity of LEF1 by binding.
  Evidence (PMID 20006729; Homo sapiens): Pax3 binds to lef1 pax3 activity may directly effect the expression of factors regulated by signal transduction pathways dependent on lef1.
- CSNK2A1 (Casein kinase II subunit alpha) up-regulates LEF1 by phosphorylation.
  Evidence (PMID 15747065; Homo sapiens): Here, we identify ck1 and ck2 as major kinases that directly bind to and phosphorylate lef-1 inducing distinct, kinase-specific changes in the lef-1/dna complex. Ck1-dependent phosphorylation inhibits, whereas ck2 activates lef-1/beta-catenin transcriptional activity in reporter gene assays.
  Evidence (PMID 2861485; Homo sapiens): Here, we identify ck1 and ck2 as major kinases that directly bind to and phosphorylate lef-1 inducing distinct, kinase-specific changes in the lef-1/dna complex.CK1-dependent phosphorylation inhibits, whereas ck2 activates lef-1/beta-catenin transcriptional activity in reporter gene assays.
  Evidence (PMID 19623618; Homo sapiens): Here, we identify ck1 and ck2 as major kinases that directly bind to and phosphorylate lef-1 inducing distinct, kinase-specific changes in the lef-1/dna complex.CK1-dependent phosphorylation inhibits, whereas ck2 activates lef-1/beta-catenin transcriptional activity in reporter gene assays.
- SMAD3/SMAD4 (complex: SMAD3, SMAD4) up-regulates LEF1 by transcriptional regulation (indirect).
  Evidence (PMID 10890911; Homo sapiens): Coexpression of smad2 and smad4, smad3 alone, or smad3 and smad4 resulted in strong enhancement of lef1-dependent transcriptional activity
- TLE1 (Transducin-like enhancer protein 1) down-regulates the activity of LEF1 by binding.
  Evidence (PMID 19460168; in vitro): Our data shows that Groucho/TLE repression requires two sites of interaction in LEF-1 and that a central, conserved amino acid sequence within the primary region (F S/T/P/xx y I/L/V) is critical.
- TLE2 (Transducin-like enhancer protein 2) down-regulates LEF1 by binding.
  Evidence (PMID 19460168; Homo sapiens): Mapping studies reveal that groucho/tle binds two regions in lef-1.
- CSNK1D (Casein kinase I isoform delta) down-regulates LEF1 by phosphorylation.
  Evidence (PMID 15747065; Homo sapiens): Cki_/_ binds and phosphorylates lef-1, and this phosphorylation disrupts lef-1_-catenin interaction
- CSNK1E (Casein kinase I isoform epsilon) down-regulates LEF1 by phosphorylation.
  Evidence (PMID 15747065; Homo sapiens): Here, we identify ck1 and ck2 as major kinases that directly bind to and phosphorylate lef-1 inducing distinct, kinase-specific changes in the lef-1/dna complex.CK1-dependent phosphorylation inhibits, whereas ck2 activates lef-1/beta-catenin transcriptional activity in reporter gene assays.
- NLK (Serine/threonine-protein kinase NLK) down-regulates LEF1 by phosphorylation at Thr155 (SHAVHPLtPLITYSD), Ser166 (TYSDEHFsPGSHPSH).
  Evidence (PMID 12556497; Homo sapiens): Regulation of lymphoid enhancer factor 1/t-cell factor by mitogen-activated protein kinase-related nemo-like kinase-dependent phosphorylation in wnt/beta-catenin signaling.Nlk phosphorylates lef-1/tcf on two serine/threonine residues located in its central region. Mutation of both residues to alanine enhanced lef-1 transcriptional activity and rendered it resistant to inhibition by nlk.
- NLK (Serine/threonine-protein kinase NLK) down-regulates the quantity of LEF1 by phosphorylation.
  Evidence (PMID 16714285; Homo sapiens, HEK-293 cell): NLK Augments the Ubiquitylation Activity of NARF against TCF/LEF. ctivation of NLK induced by unknown ligands leads to the phosphorylation of TCF/LEF. NARF then acts on TCF/LEF as an E3 ubiquitin-ligase and, together with E1 and E2 ubiquitylation enzymes, catalyze the ubiquitylation of TCF/LEF. Finally, ubiquitylated TCF/LEF is degraded by the 26 S proteasome.
- RNF138 (E3 ubiquitin-protein ligase RNF138) destabilizes LEF1 by polyubiquitination.
  Evidence (PMID 16714285; Homo sapiens, HEK-293 cell): Here, we show that NARF induces the ubiquitylation of TCF/LEF in vitro and in vivo, and functions as an E3 ubiquitin-ligase that specifically cooperates with the E2 conjugating enzyme E2-25K. We found that NLK augmented NARF binding and ubiquitylation of TCF/LEF, and this required NLK kinase activity. The ubiquitylated TCF/LEF was subsequently degraded by the proteasome.